Vatalanib Action Pathway (SMP0000421, PW000237)

Organism: Homo sapiens
Category: Drug Action

Summary
Vatalanib is an anti-VEGFR molecule in the treatment of cancer. Cancer cells tend to overexpress VEGF, which stimulates angiogenesis, facilitating cancer growth and metastasis. The majority of VEGF’s effects are mediated through its binding to the VEGFR-2 receptor on endothelial cell surfaces. Upon binding, the receptor autophosphorylates and initiates a signalling cascade, starting with the activation of CSK. CSK phosphorylates Raf-1, which subsequently phosphorylates MAP kinase kinase, which phosphorylates MAP kinase. The activated MAP kinase enters the nucleus and stimulates the expression of angiogenic factors resulting in increased cell proliferation, migration, permeability, invasion, and survival. Binding of VEGF to VEGFR-2 also activates phospholipase C PIP2 into DAG and IP3. DAG may be involved in the activation of Raf-1 leading to angiogenesis, while IP3 activates PI3K and triggers calcium release from the endoplasmic reticulum. This ultimately leads to the activation of nitric oxide synthase and the production of nitric oxide, which stimulates vasodilation and increases vascular permeability. In cancer, VEGF has also been shown to bind to the VEGFR-1 receptor. However, its effects on angiogenesis are unclear at the moment. There are some evidence to show that VEGFR-1 may cross-talk with VEGFR-2 and initiate the signalling cascades described above. Vatalanib exerts its effect by binding to intracellular tyrosine kinase domain of VEGFR-2 and preventing receptor autophosphorylation and activation of downstream pathways, resulting in suppression of angiogenesis.

Regulation
Inhibition (-): Vascular endothelial growth factor receptor 2 (KDR) [Cell Membrane]; Vatalanib [Cytoplasm]; Vatalanib inhibition of Vascular endothelial growth factor receptor 2

Linked pathways
Vatalanib inhibition of Vascular endothelial growth factor receptor 2

Proteins
Vascular endothelial growth factor receptor 2 (KDR, P35968)

Metabolites
Vatalanib

References
PMID 15585754, PMID 17302531, PMID 1417831, PMID 7929439, PMID 9160888